Erdosteine Drug Metabolism (SMP0130922)

Organism: Homo sapiens
Category: Metabolite Pathway / Metabolic

Description
Erdosteine is a drug that is not metabolized by the human body as determined by current research and biotransformer analysis. Erdosteine passes through the liver and is then excreted from the body mainly through the kidney.

Proteins
Solute carrier organic anion transporter family member 1B1 (SLCO1B1, Q9Y6L6)

Compounds and other labels in the diagram
Liver

References
PMID 29126136, PMID 10358072, PMID 10601278, PMID 10644574